Organism: Homo sapiens
Source: HumanCellMap, localization

Members (298):
- AAK1, ACTA2, ACTBL2, ACTC1, ACTN4, AGTPBP1, AIF1L, AKAP13, ALDH1A2, ALDH3B1, AP2A1, AP2A2, AP2S1, ARHGAP17, ARHGAP35, ARPC1A, ARPC5, ARPC5L, ARPIN, ASNS, ATG3, ATRIP, BAG3, BCAR1, BCAS3, BMP2K, BUB1, BUB1B, C1orf198, C6orf132, CALD1, CAP1, CAP2, CAPZA1, CBL, CCDC25, CCDC50, CCDC6, CCDC91, CCDC92, CD2AP, CDR2, CDR2L, CENPB, CFAP36, CLTC, CLTCL1, CNN2, CNN3, COBL
- COBLL1, COG7, CORO1C, CORO7, CPSF3, CRACD, CRTC1, CRYBG1, CSTF2T, CTTN, CTTNBP2NL, DAAM1, DAB2, DBN1, DBNL, DCP1A, DENND1A, DES, DHPS, DICER1, DIXDC1, DMTN, DNAAF2, DNAH5, DNMBP, DOCK4, DPYSL2, DPYSL3, DPYSL4, DPYSL5, DSP, DVL2, DVL3, ECD, EDC4, EEF2K, EFHD1, EIF2AK1, ELP1, ELP4, ELP6, ENAH, ENSA, EPN2, EPRS1, EPS15, EPS15L1, ERCC6L, EVL, EZR
- FAM107B, FAM193A, FAM83G, FBXO30, FGD4, FHOD1, FKBP15, FLII, FNBP1L, FOXO1, GAK, GAPVD1, GGA2, GIPC1, GIT1, GIT2, GPHN, GRK2, H3C15, HECTD1, HINT1, HLCS, HOOK1, HS1BP3, IMPDH1, INA, IQCB1, IRAK1, ITPKA, ITSN1, ITSN2, JMY, KATNB1, KEAP1, KIF11, KIF21A, KLC1, KLC2, KNTC1, KRT18, KRT19, KRT8, LASP1, LCP1, LIMA1, LIMCH1, LIMD1, LMO7, LPP, LRRFIP1
- LRRFIP2, MAGED2, MAP2K5, MLXIP, MPRIP, MSN, MYCBP, MYL6, MYT1, N4BP1, NANP, NCK2, NEBL, NEK9, NES, NEXN, NHSL1, NRBF2, NUDT5, PAAT, PALLD, PALM2AKAP2, PASK, PAWR, PDCD2L, PDLIM1, PDLIM3, PDLIM5, PDLIM7, PFN1, PGAM2, PHAF1, PHKA1, PIK3C2A, PJA2, PLEKHG3, PLS1, PLS3, POC5, PPP1R12A, PPP1R18, PPP1R9B, PPP2R3A, PPP2R3B, PPP2R5D, PPP6R1, PPP6R2, PPP6R3, PRKCZ, PRMT7
- PROSER2, PRPH, PSMD12, PTK2, PTPN12, PTPN23, PXN, R3HCC1L, RAD54L2, RANBP9, RAP1GDS1, RAPH1, RASSF5, RCOR2, RDX, REPS1, RIPK2, RPLP2, SCIN, SCP2, SDCBP, SEPTIN10, SEPTIN2, SFMBT1, SH3D19, SH3GL1, SH3KBP1, SHTN1, SIRT2, SMAP1, SMG1, SNRPE, SNX4, SORBS1, SORBS3, SPART, SPC24, SRPK2, STAT2, STK24, STK3, STK38, STMN1, STRN, STRN4, SUMO1, SVIL, SYNJ1, TACC3, TAGLN2
- TARS1, TBC1D15, TBCE, TES, TFCP2, THADA, TLN2, TMOD1, TMOD2, TMOD3, TPM1, TPM3, TPM4, TRIM62, TRIM9, TRIP6, TSC22D2, TTC28, TUBGCP3, TWF1, TWF2, TXNDC9, UBAP1, UBE2O, UBP1, UBR4, UNC13D, USP15, USP24, VASP, VCL, VCPIP1, VIM, WASHC1, WASHC2A, WASL, WDR45, WIPF2, WIPF3, WNK1, WNK2, WNK3, XIAP, YAP1, ZFP36L2, ZNF217, ZNF516, ZYX

Category: actin cytoskeleton